Type: synthetic organic

Targets:
1. Monocarboxylate transporter 1 [SLC16A1] (inhibitor, inhibition; pKi 8.5; human; PMID 29050199)
2. Monocarboxylate transporter 2 [SLC16A7] (inhibitor, inhibition; pKi 7.7; human; PMID 29050199)

Ligand: AZD3965